beta-amyrin (cpd37307) in ModelSEED biochemistry

formula C30H50O, charge 0; SMILES CC1(C)CC[C@]2(C)CC[C@]3(C)C(=CC[C@@H]4[C@@]5(C)CC[C@H](O)C(C)(C)[C@@H]5CC[C@]43C)[C@@H]2C1; InChIKey JFSHUTJDVKUMTJ-QHPUVITPSA-N

Synonyms: (3beta)-olean-12-en-3-ol; 3beta-hydroxyolean-12-ene; amyrin; olean-12-en-3beta-ol

ChEBI 10352

Formed in:
- Squalene 2,3-oxide => beta-amyrin (rxn49989)
Consumed in:
- O2 + beta-amyrin + reduced [NADPH--hemoprotein reductase] <=> H2O + H+ + 24-Hydroxy-beta-amyrin + oxidized [NADPH--hemoprotein reductase] (rxn49987)
- 2 O2 + beta-amyrin + 2 reduced [NADPH--hemoprotein reductase] <=> 3 H2O + 2 H+ + 11-Oxo-beta-amyrin + 2 oxidized [NADPH--hemoprotein reductase] (rxn50021)
- O2 + beta-amyrin + reduced [NADPH--hemoprotein reductase] <=> H2O + H+ + 11alpha-Hydroxy-beta-amyrin + oxidized [NADPH--hemoprotein reductase] (rxn50022)
- 3 O2 + beta-amyrin + 3 reduced [NADPH--hemoprotein reductase] <=> 4 H2O + 4 H+ + Caryophyllin + 3 oxidized [NADPH--hemoprotein reductase] (rxn51647)
- O2 + beta-amyrin + reduced [NADPH--hemoprotein reductase] <=> H2O + H+ + 3beta-erythrodiol + oxidized [NADPH--hemoprotein reductase] (rxn51648)
- O2 + beta-amyrin + reduced [NADPH--hemoprotein reductase] <=> H2O + H+ + 16beta-hydroxy-beta-amyrin + oxidized [NADPH--hemoprotein reductase] (rxn53895)
- O2 + beta-amyrin + reduced [NADPH--hemoprotein reductase] <=> H2O + H+ + 6beta-hydroxy-beta-amyrin + oxidized [NADPH--hemoprotein reductase] (rxn53898)
- O2 + beta-amyrin + reduced [NADPH--hemoprotein reductase] <=> H2O + H+ + 16alpha-hydroxy-beta-amyrin + oxidized [NADPH--hemoprotein reductase] (rxn54141)